MNXR185351: reaction in the MetaNetX namespace

Reaction: Fatty-Acids (MNXM728578) + 1,2-Diacyl-sn-glycerol (MNXM738571) = Triglyceride (MNXM732994) + H2O (WATER)
Not balanced or not checked.
Compounds:
- Fatty-Acids (MNXM728578; seedM:cpd27058), CHO2*, charge 0, SMILES [*]C(=O)O[H]
- 1,2-Diacyl-sn-glycerol (MNXM738571; seedM:cpd11423), C5H6O5*2, charge 0, SMILES [*]C(=O)OCC(CO)OC([*])=O
- Triglyceride (MNXM732994; seedM:cpd11677), C6H5O6*3, charge 0, SMILES [*]C(=O)OCC(COC([*])=O)OC([*])=O
- H2O (WATER; mnx:WATER), H2O, charge 0, SMILES [H]O[H]

The same reaction in each source database:
- ModelSEED rxn43753: H2O + Triglyceride = H+ + 1,2-Diacyl-sn-glycerol + Fatty-Acids
